Pathway figure: H-Ferritin-Regulated MicroRNAs Modulate Gene Expression in K562 Cells
Paper: H-Ferritin-Regulated MicroRNAs Modulate Gene Expression in K562 Cells. Flavia Biamonte, et al. PLoS One. 2015;10(3):e0122105. PMC4376865, F4
Automatic matches of the figure's words to Homo sapiens gene names (unchecked): ASXL2, CRCP, RNF40, RNF20, VEGFB
Automatic matches of the figure's words to Mus musculus gene names (unchecked): am, Asxl2, Crcp, Rnf40, Rnf20, Vegfb

Caption: Ingenuity Pathway Analysis was used to investigate the networks potentially affected by the down-regulated genes. (A) Cell Death and Survival, Hematological System Development and Function, Hematopoiesis” is the highest scoring network with a significance score of 37 and 18 focus molecules (B) DNA Replication, Recombination and Repair, Cell Cycle, Cancer” has a significance score of 32 and 16 focus molecules. The target down-regulated genes are shaded in green. Intensity of shading correlates with the degree of down-regulation. A solid line represents a direct interaction between two genes, while a dotted line indicates an indirect interaction.
